Pathway figure: Cordycepin presumably activates the AMPK by some unknown mechanism, which further negatively regulates the translation of mTOR signaling transduction pathway by the formation of a translational repressor, 4-E-binding protein-1 (4EBP1) (Tuli et al
Paper: Cordycepin: A Biotherapeutic Molecule from Medicinal Mushroom. Mohammad Soltani, et al. Biology of Macrofungi. 2018 :319-349. PMC7123108, F4

Caption: Cordycepin presumably activates the AMPK by some unknown mechanism, which further negatively regulates the translation of mTOR signaling transduction pathway by the formation of a translational repressor, 4-E-binding protein-1 (4EBP1) (Tuli et al. )
